Complex: Atypical chemokine receptor 3
Species: Homo sapiens
Database: CORUM
Synonyms: ACKR3 homomer
Functions: G protein-coupled receptor signaling pathway; chemokine-mediated signaling pathway
Cell line: HEK-293T cells
Purification: bioluminescence resonance energy transfer
Reference: PMID 19380869

Subunits (1):
- ACKR3 (atypical chemokine receptor 3): Atypical chemokine receptor 3; 2 copies
